Pathway figure: Apoptosis pathways in various organisms
Paper: Your neighbours matter – non-autonomous control of apoptosis in development and disease. M Eroglu, et al. Cell Death Differ. 2016 Jul;23(7):1110-1118. PMC4946894, F1
Text mining of the figure suggests these Homo sapiens genes: SKI, TNF, BAX

Caption: Apoptosis pathways in various organisms. (a) In C. elegans, a stimulus (e.g. CEP-1/p53 in response to DNA damage) activates the core apoptosis pathway through transcriptional induction of EGL-1, leading to a suppression of CED-9. Suppression of CED-9 results in the release of CED-3 and formation of a complex with CED-4. This complex leads to apoptosis. (b) Apoptosis in D. melanogaster can be initiated autonomously or through receptor-mediated pathways. Activation of antagonists of inhibitors of apoptosis (IAP) including Hid, Rpr, Grim or Skl leads to inhibition of Diap1. Consequently, initiator caspases (Dronc and Dredd) are activated and lead to activation of effector caspases (Drice, Dcp-1 and Decay) and apoptosis. This pathway can be influenced by extrinsic factors including Eiger, upstream of JNK. (c). In mammals, apoptosis can be initiated intrinsically or extrinsically. The intrinsic pathway is similar to C. elegans and D. melanogaster pathways. In the extrinsic pathway, activation of a ‘death' receptor leads to formation of the death-inducing signalling complex (DISC) and activation of caspases 8 and 10, leading to apoptosis
